Organism: Pseudomonas paraeruginosa (strain DSM 24068 / PA7) (Pseudomonas aeruginosa (strain PA7))

Member: Phosphomethylpyrimidine synthase, gene thiC (PSPA7_5702), UniProt A6VD86, EC 4.1.99.17
  5-amino-1-(5-phospho-beta-D-ribosyl)imidazole + S-adenosyl-L-methionine = 4-amino-2-methyl-5-(phosphooxymethyl)pyrimidine + CO + 5'-deoxyadenosine + formate + L-methionine + 3 H(+) [RHEA:24840]
  Cofactors: [4Fe-4S] cluster
  Function: Catalyzes the synthesis of the hydroxymethylpyrimidine phosphate (HMP-P) moiety of thiamine from aminoimidazole ribotide (AIR) in a radical S-adenosyl-L-methionine (SAM)-dependent reaction.
  Evidence for the pathway: by sequence model
Member: Thiazole synthase, gene thiG (PSPA7_0480), UniProt A6UYJ0, EC 2.8.1.10
  [ThiS sulfur-carrier protein]-C-terminal-Gly-aminoethanethioate + 2-iminoacetate + 1-deoxy-D-xylulose 5-phosphate = [ThiS sulfur-carrier protein]-C-terminal Gly-Gly + 2-[(2R,5Z)-2-carboxy-4-methylthiazol-5(2H)-ylidene]ethyl phosphate + 2 H2O + H(+) [RHEA:26297]
  Location: Cytoplasm
  Evidence for the pathway: by sequence model
Member: tRNA sulfurtransferase, gene thiI (PSPA7_5851), UniProt A6VDN5, EC 2.8.1.4
  [ThiI sulfur-carrier protein]-S-sulfanyl-L-cysteine + a uridine in tRNA + 2 reduced [2Fe-2S]-[ferredoxin] + ATP + H(+) = [ThiI sulfur-carrier protein]-L-cysteine + a 4-thiouridine in tRNA + 2 oxidized [2Fe-2S]-[ferredoxin] + AMP + diphosphate [RHEA:24176]
  [ThiS sulfur-carrier protein]-C-terminal Gly-Gly-AMP + S-sulfanyl-L-cysteinyl-[cysteine desulfurase] + AH2 = [ThiS sulfur-carrier protein]-C-terminal-Gly-aminoethanethioate + L-cysteinyl-[cysteine desulfurase] + A + AMP + 2 H(+) [RHEA:43340]
  Location: Cytoplasm
  Function: Catalyzes the ATP-dependent transfer of a sulfur to tRNA to produce 4-thiouridine in position 8 of tRNAs, which functions as a near-UV photosensor. Also catalyzes the transfer of sulfur to the sulfur carrier protein ThiS, forming ThiS-thiocarboxylate. This is a step in the synthesis of thiazole, in the thiamine biosynthesis pathway. The sulfur is donated as persulfide by IscS.
  Evidence for the pathway: by sequence model

Sub-pathway: thiamine phosphate from 4-amino-2-methyl-5-diphosphomethylpyrimidine and 4-methyl-5-(2-phosphoethyl)-thiazole
Step 1 of 1: Thiamine-phosphate synthase, gene thiE (PSPA7_1132), UniProt A6V0D3, EC 2.5.1.3
  2-[(2R,5Z)-2-carboxy-4-methylthiazol-5(2H)-ylidene]ethyl phosphate + 4-amino-2-methyl-5-(diphosphooxymethyl)pyrimidine + 2 H(+) = thiamine phosphate + CO2 + diphosphate [RHEA:47844]
  2-(2-carboxy-4-methylthiazol-5-yl)ethyl phosphate + 4-amino-2-methyl-5-(diphosphooxymethyl)pyrimidine + 2 H(+) = thiamine phosphate + CO2 + diphosphate [RHEA:47848]
  4-methyl-5-(2-phosphooxyethyl)-thiazole + 4-amino-2-methyl-5-(diphosphooxymethyl)pyrimidine + H(+) = thiamine phosphate + diphosphate [RHEA:22328]
  Cofactors: Mg(2+)
  Evidence for the pathway: by sequence model

Pathway: thiamine diphosphate biosynthesis (cofactor biosynthesis) in Pseudomonas paraeruginosa (strain DSM 24068 / PA7) (Pseudomonas aeruginosa (strain PA7)).
